ZNF543: pathway-derived functional interactions
Reactome functional interaction network. Organism: Homo sapiens.

- ZNF543 is acted on by [expression control] JUND.